EC 1.4.1.7: serine 2-dehydrogenase (BRENDA)
Reaction: L-serine + H2O + NAD+ = 3-hydroxypyruvate + NH3 + NADH + H+
Class: Oxidoreductases > Acting on the CH-NH2 group of donors > With NAD+ or NADP+ as acceptor
Synonyms: L-serine:NAD oxidoreductase (deaminating), NAD+-dependent L-serine dehydrogenase, protein PA0743, serine dehydrogenase

Protein in Pseudomonas aeruginosa: studied in [Tchigvintsev 2012]
Natural substrates and products in Pseudomonas aeruginosa: L-serine + H2O + NAD+ -> 3-hydroxypyruvate + NH3 + NADH + H+ [Tchigvintsev 2012]; PA0743 from Pseudomonas aeruginosa catalyzes NAD-dependent oxidation of L-serine and methyl-L-serine, and exhibits low activity against beta-hydroxyisobutyrate [Tchigvintsev 2012]
Substrates and products in Pseudomonas aeruginosa: (R)-3-hydroxyisobutyric acid + H2O + NAD+ -> ? + NH3 + NADH + H+ (low activity) [Tchigvintsev 2012]; (S)-3-hydroxyisobutyric acid + H2O + NAD+ -> ? + NH3 + NADH + H+ (low activity) [Tchigvintsev 2012]; 3-methyl-DL-serine + H2O + NAD+ -> 2-aminomethylmalonate semialdehyde + NH3 + NADH + H+ (high activity) [Tchigvintsev 2012]; D-serine + H2O + NAD+ -> 3-hydroxypyruvate + NH3 + NADH + H+ (low activity) [Tchigvintsev 2012]; DL-glycerate + H2O + NAD+ -> ? + NH3 + NADH + H+ (low activity) [Tchigvintsev 2012]; L-serine + H2O + NAD+ -> 3-hydroxypyruvate + NH3 + NADH + H+ (best substrate) [Tchigvintsev 2012]; methyl (R)-3-hydroxy-2-methylpropionic acid + H2O + NAD+ -> ? + NH3 + NADH + H+ (low activity) [Tchigvintsev 2012]; methyl (S)-3-hydroxy-2-methylpropionic acid + H2O + NAD+ -> ? + NH3 + NADH + H+ (low activity) [Tchigvintsev 2012]; methyl 2,2-dimethyl-3-hydroxypropionic acid + H2O + NAD+ -> ? + NH3 + NADH + H+ (low activity) [Tchigvintsev 2012]; substrate specificity, overview. No activity with (S)-beta-hydroxybutyric acid, (R)-3-hydroxybutyric acid, 2-hydroxyisobutyric acid, methyl-2-hydroxyisobutyric acid, ethyl-2-hydroxyisobutyric acid, 2-hydroxybutyric acid, DL-malic acid, and DL-homoserine [Tchigvintsev 2012]; tert-butyl 3-hydroxypropionic acid + H2O + NAD+ -> ? + NH3 + NADH + H+ (low activity) [Tchigvintsev 2012]
Cofactors in Pseudomonas aeruginosa: NAD+ (binding GLGXMG motif-1 and motif-4, the nicotinamide moiety of NAD+ is mostly buried in the interdomain cleft of the PA0743 protomer) [Tchigvintsev 2012]
KM in Pseudomonas aeruginosa: 2.4 mM for 3-methyl-DL-serine (pH 11.0, 37°C, recombinant His-tagged wild-type enzyme) [Tchigvintsev 2012]; 2.5 mM for L-serine (pH 11.0, 37°C, recombinant His-tagged wild-type enzyme) [Tchigvintsev 2012]; 3.4 mM for NAD+ (pH 11.0, 37°C, recombinant His-tagged wild-type enzyme) [Tchigvintsev 2012]; 17.4 mM for methyl 2,2-dimethyl-3-hydroxypropionic acid (pH 11.0, 37°C, recombinant His-tagged wild-type enzyme) [Tchigvintsev 2012]; 19.8 mM for DL-glycerate (pH 11.0, 37°C, recombinant His-tagged wild-type enzyme) [Tchigvintsev 2012]
kcat in Pseudomonas aeruginosa: 1.6 s-1 for NAD+ (pH 11.0, 37°C, recombinant His-tagged wild-type enzyme) [Tchigvintsev 2012]; 5.8 s-1 for DL-glycerate (pH 11.0, 37°C, recombinant His-tagged wild-type enzyme) [Tchigvintsev 2012]; 9.6 s-1 for 3-methyl-DL-serine (pH 11.0, 37°C, recombinant His-tagged wild-type enzyme) [Tchigvintsev 2012]; 10.4 s-1 for L-serine (pH 11.0, 37°C, recombinant His-tagged wild-type enzyme) [Tchigvintsev 2012]; 11.6 s-1 for methyl 2,2-dimethyl-3-hydroxypropionic acid (pH 11.0, 37°C, recombinant His-tagged wild-type enzyme) [Tchigvintsev 2012]
kcat/KM in Pseudomonas aeruginosa: 0.3 mM-1 s-1 for DL-glycerate (pH 11.0, 37°C, recombinant His-tagged wild-type enzyme) [Tchigvintsev 2012]; 0.5 mM-1 s-1 for NAD+ (pH 11.0, 37°C, recombinant His-tagged wild-type enzyme) [Tchigvintsev 2012]; 0.7 mM-1 s-1 for methyl 2,2-dimethyl-3-hydroxypropionic acid (pH 11.0, 37°C, recombinant His-tagged wild-type enzyme) [Tchigvintsev 2012]; 40 mM-1 s-1 for L-serine (pH 11.0, 37°C, recombinant His-tagged wild-type enzyme) [Tchigvintsev 2012]; 40 mM-1 s-1 for 3-methyl-DL-serine (pH 11.0, 37°C, recombinant His-tagged wild-type enzyme) [Tchigvintsev 2012]
Function in Pseudomonas aeruginosa: the enzyme has an N-terminal Rossmann fold domain connected by a long alpha-helix to the C-terminal all-alpha domain. Critical role of four amino acid residues in catalysis including the primary catalytic residue Lys171, PA0743 substrate-binding site structure and molecular mechanisms of substrate selectivity, overview. The structure of the PA0743-NAD+ complex demonstrates that the opposite side of the enzyme active site accommodates the cofactor, which is also bound near Lys171 [Tchigvintsev 2012]
Variants in Pseudomonas aeruginosa: D247A (site-directed mutagenesis, inactive mutant) [Tchigvintsev 2012]; E122A (site-directed mutagenesis, the mutant shows alterations in cofactor binding and highly reduced activity compared to the wild-type enzyme) [Tchigvintsev 2012]; K171A (site-directed mutagenesis, inactive mutant) [Tchigvintsev 2012]; K246A (site-directed mutagenesis, inactive mutant) [Tchigvintsev 2012]; PA0743 deletion (PW2350) strain from a transposon library [Tchigvintsev 2012]; N175A (site-directed mutagenesis, the mutant shows alterations in cofactor binding and highly reduced activity compared to the wild-type enzyme) [Tchigvintsev 2012]; T96A (site-directed mutagenesis, the mutant shows alterations in cofactor binding and highly reduced activity compared to the wild-type enzyme) [Tchigvintsev 2012]; W214A (site-directed mutagenesis, inactive mutant) [Tchigvintsev 2012]; Y219A (site-directed mutagenesis, the mutant shows alterations in cofactor binding and highly reduced activity compared to the wild-type enzyme) [Tchigvintsev 2012]
Subunits in Pseudomonas aeruginosa: the enzyme has an N-terminal Rossmann fold domain connected by a long alpha-helix to the C-terminal all-alpha domain. Critical role of four amino acid residues in catalysis including the primary catalytic residue Lys171, PA0743 substrate-binding site structure, and molecular mechanisms of substrate selectivity, overview. The structure of the PA0743-NAD+ complex demonstrates that the opposite side of the enzyme active site accommodates the cofactor, which is also bound near Lys171, with dinucleotide cofactor binding GLGXMG motif-1, substrate binding DAPVSGG motif-2, catalysis GXXGXGXXXKXXN motif-3, and cofactor binding motif-4 [Tchigvintsev 2012]
pH optimum in Pseudomonas aeruginosa: 11 (assay at) [Tchigvintsev 2012]
Temperature optimum in Pseudomonas aeruginosa: 37 °C (assay at) [Tchigvintsev 2012]
Crystal structure in Pseudomonas aeruginosa: purified His-tagged recombinant protein PA0743 alone or in complex with cofactor NAD+, hanging drop vapor diffusion method, mixing of 0.002 ml protein solution with 0.002 ml reservoir solution containing 4 M ammonium acetate and 0.1 M sodium acetate, at pH 5.4, 1 week, soaking of crystals in 10 mM NAD+ solution for complexcystals, X-ray diffraction structure determination and analysis at 2.2 A resolution [Tchigvintsev 2012]
Cloning in Pseudomonas aeruginosa: PA0743 open reading frame, expression of wild-type and mutant His-tagged enzymes in Escherichia coli strain BL21(DE3) Gold [Tchigvintsev 2012]
Purification in Pseudomonas aeruginosa: recombinant wild-type and mutant His-tagged enzymes from Escherichia coli strain BL21(DE3) Gold by nickel affinity chromatography and gel filtration [Tchigvintsev 2012]
Names used in Pseudomonas aeruginosa: NAD+-dependent L-serine dehydrogenase [Tchigvintsev 2012]; protein PA0743 [Tchigvintsev 2012]

Protein in Petroselinum crispum: studied in [Kretovich 1966]
Natural substrates and products in Petroselinum crispum: L-serine + H2O + NAD+ -> 3-hydroxypyruvate + NH3 + NADH [Kretovich 1966]
Substrates and products in Petroselinum crispum: no substrates in presence of NADH: alpha-ketoglutarate, oxaloacetate, glyoxylate, or pyruvate [Kretovich 1966]
Cofactors in Petroselinum crispum: NADH (specific for NADH, does not react with NADPH, strictly specific for hydroxypyruvate in presence of NADH) [Kretovich 1966]
Inhibitors (-) in Petroselinum crispum: p-chloromercurybenzoate (completely inhibited at 0.005 mM) [Kretovich 1966]
KM in Petroselinum crispum: 0.0005 mM for Hydroxypyruvate [Kretovich 1966]; 0.015 mM for NH3 [Kretovich 1966]
Source tissue in Petroselinum crispum: leaf (green leaves) [Kretovich 1966]
pH optimum in Petroselinum crispum: 10 (in phosphate buffer) [Kretovich 1966]
Stability in Petroselinum crispum: very labile enzyme, loses its activity when exposed to dialysis or weak heating [Kretovich 1966]
Purification in Petroselinum crispum: isolated from an albumin fraction, purified on Sephadex G-76, subsequently on DEAE-cellulose [Kretovich 1966]

References:
[Kretovich 1966] Kretovich, W.L.; Stepanovich, K.M. The enzyme catalyzing hydroxypyruvate reductive amination (1966), Izv. Akad. Nauk SSSR Ser. Biol., 2, 295-301.
[Tchigvintsev 2012] Tchigvintsev, A.; Singer, A.; Brown, G.; Flick, R.; Evdokimova, E.; Tan, K.; Gonzalez, C.F.; Savchenko, A.; Yakunin, A.F. Biochemical and structural studies of uncharacterized protein PA0743 from Pseudomonas aeruginosa revealed NAD+-dependent L-serine dehydrogenase (2012), J. Biol. Chem., 287, 1874-1883.